Relations of Homo sapiens CANT1 in HumanCyc, through Pathway Commons
The pairs below are inferred automatically from reactions and complexes. Any citations are for those, not for the pair itself.

CANT1 catalyses a step that follows the step catalysed by AK3; AK4; CTPS1 [PMID 16179339]; CTPS2 [PMID 10899599, 16179339]; DCK [PMID 1406603]; NME1 [PMID 9924799]; NME2 [PMID 9924799]; NME2P1; NME3; NME4 [PMID 9098850]; NME5; NME6; NME7; NTPCR [PMID 17291528].
CANT1 catalyses a step that precedes the step catalysed by CMPK1 [PMID 11912132]; CMPK2; UCKL1.
CANT1 controls consumption of CTP(4-); UTP(4-) [PMID 12234496, 12600208]; nucleoside 5'-diphosphate(3-).
CANT1 controls production of cytidine 5'-monophosphate(2-); mononucleotide; uridine 5'-monophosphate(2-) [PMID 12600208].